gins3 (ZFIN:ZDB-GENE-040721-1)
Organism: Danio rerio
Type: Gene Ontology causal activity model

Annotated activities:
- gins3 acts causally upstream of or within heart development [mutant phenotype: PMID 19652097]